20-Hydroxyecdysone
KEGG compound C02633
Also called: Crustecdysone; Ecdysterone; (2beta,3beta,5beta,22R)-2,3,14,20,22,25-Hexahydroxycholest-7-en-6-one

## Properties
* Formula: C27H44O7
* Exact mass: 480.3087
* Mol weight: 480.63

## Reactions
* Ecdysone + Reduced acceptor + Oxygen <=> 20-Hydroxyecdysone + Acceptor + H2O (R02374, EC 1.14.99.22)
* 20-Hydroxyecdysone <=> 20,26-Dihydroxyecdysone (R08143, EC 1.14.-.-)

## Pathways
* Insect hormone biosynthesis (map00981)
* Metabolic pathways (map01100)

## Modules
* Molting hormone biosynthesis, insects, 2,22,25-trideoxyecdysone => ecdysone => 20-hydroxyecdysone (M01013)

## Classification
* Lipids > ST  Sterol lipids > ST01 Sterols > ST0101 Cholesterol and derivatives
* Phytochemical compounds > Terpenoids > Steroids > Cholestane

## Cross-references
* CAS: 5289-74-7
* PubChem: 5613
* LIPIDMAPS: LMST01010209
* KNApSAcK: C00003654
* PDB-CCD: 20E[PDBj]
* NIKKAJI: J13.425B
